A compound

## Properties
Formula: C15H11I4NO4
Exact mass: 776.6867
Mol weight: 776.87

## Reactions
2 3,5-Diiodo-L-tyrosine + Hydrogen peroxide <=> this compound + Dehydroalanine + 2 H2O (R03208, EC 1.11.1.8)
this compound + Reduced acceptor <=> Triiodothyronine + Iodide + Acceptor + H+ (R03734, EC 1.21.99.4)
3,3',5'-Triiodo-L-thyronine + Iodide + Acceptor + H+ <=> this compound + Reduced acceptor (R07230, EC 1.21.99.3)
[Thyroglobulin]-L-thyroxine <=> this compound (R08525)

## Pathways
Tyrosine metabolism (map00350)
Metabolic pathways (map01100)
Neuroactive ligand-receptor interaction (map04080)
Hormone signaling (map04081)
Thyroid hormone synthesis (map04918)
Thyroid hormone signaling pathway (map04919)
Bile secretion (map04976)
Autoimmune thyroid disease (map05320)

## Modules
Thyroid hormone biosynthesis, tyrosine => triiodothyronine/thyroxine (M00043)

## Networks
TRH-TSH-TH signaling (nt06322)

## Classification
Compounds with biological roles > Peptides > Amino acids > Other amino acids
Compounds with biological roles > Hormones and transmitters > Other hormones > Thyroid hormones
Compounds with biological roles > Hormones and transmitters > Neurotransmitters > Amino acids

This compound is Thyroxine.
KEGG compound C01829
Also called: Levothyroxin; L-Thyroxine; O-(4-Hydroxy-3,5-diidophenyl)-3,5-diiodo-L-tyrosine; 3,5,3'5'-Tetraiodo-L-thyronine; T4

## Comment
Same as: D08125

## Cross-references
CAS: 51-48-9
PubChem: 4950
PDB-CCD: T44[PDBj]
NIKKAJI: J4.118A
